Pathway figure: Macrophage polarization-related signaling pathway (by Figdraw)
Paper: Exploring the Role of Macrophages and Their Associated Structures in Rheumatoid Arthritis. Xin Tian, et al. J Innate Immun. 2025;17(1). PMC11820663, F4
Text mining of the figure suggests these Homo sapiens genes: IL4R, TLR4, MYD88, IRF3, SMAD2, SMAD3, STAT3, STAT1, STAT6

Caption: Macrophage polarization-related signaling pathway (by Figdraw). (1) The JAK/STAT signaling pathway: IFN-γ binds to its receptor, activates Janus kinase (JAK), and then induces the phosphorylation of signal transducer and activator of transcription 1 (STAT1), leading to macrophage polarization to M1; however, the stimulation of IL-4 and IL-6 induces the phosphorylation of STAT6 and STAT3, respectively, which inhibits M1 polarization and promotes M2 polarization. Suppressors of cytokine signaling (SOCS) is a feedback inhibitor of the JAK/STAT signaling. Therefore, the regulation of SOCS can affect M1/M2 polarization through the JAK/STAT signaling pathway. (2) The TLR4/NF-κB signaling pathway: LPS binds to TLR4 and activates NF-κB through myeloid differentiation factor 88 (MyD88) or interferon-regulating factor 3 (IRF3), which promotes M1 polarization. (3) The TGF-β/Smad signaling pathway: TGF-β binds to its receptor, forms a receptor complex and phosphorylates it, and then activates the phosphorylation of its downstream signaling molecules (Smad2 and Smad3) to inhibit M1 polarization and promote M2 polarization. In addition to their synergistic effects, TGF-β and Smads can separately mediate macrophage polarization. (4) The Notch signaling pathway: Notch signaling is closely related to miRNAs, such as miR-125a, miR-99b, and miR-148a-3p, which are the mediators of Notch promoting M1 polarization. (5) The peroxisome proliferator-activated receptor (PPARγ) signaling pathway: PPARγ often regulates macrophage polarization by interacting with other signaling pathways. For example, PPARγ can depend on the upregulation of fatty acid oxidation, which mediates M2 polarization
